IL23A-IL12B (interleukin 23)
Signalling relations curated in SPIKE. Organism: Homo sapiens.

- Complex with members: IL12B, IL23A
- Downstream: IL23A-IL12B activates (+) IL23R by physical interaction, acting on IL12RB1 [Parham 2002, PMID 12023369]